a 5'-end NAD(+)-phospho-ribonucleoside in mRNA + H2O = a 5'-end phospho-adenosine-phospho-ribonucleoside in mRNA + beta-nicotinamide D-ribonucleotide + 2 H(+)
Rhea reaction RHEA:60876

Left side:
- a 5'-end NAD(+)-phospho-ribonucleoside in mRNA: GENERIC:15698; reactive part a 5'-end NAD(+)-phospho-ribonucleoside residue (CHEBI:144029)
- H2O [water]: CHEBI:15377; formula H2O, charge 0; SMILES O
Right side:
- a 5'-end phospho-adenosine-phospho-ribonucleoside in mRNA: GENERIC:15719; reactive part 5'-end phospho-adenosine-phospho-ribonucleoside residue (CHEBI:144051)
- beta-nicotinamide D-ribonucleotide [NMN−]: CHEBI:14649; formula C11H14N2O8P, charge -1; SMILES NC(=O)c1ccc[n+]([C@@H]2O[C@H](COP(=O)([O-])[O-])[C@@H](O)[C@H]2O)c1
- 2 x H(+) [hydron]: CHEBI:15378; formula H, charge 1; SMILES [H+]
Reaction SMILES (left to right): *O[C@H]1[C@@H](O)[C@H](*)O[C@@H]1COP(=O)([O-])O[C@H]1[C@@H](O)[C@H](N2C=NC3=C2N=CN=C3N)O[C@@H]1COP(=O)([O-])OP(=O)([O-])OC[C@H]1O[C@@H]([N+]2=CC(C(N)=O)=CC=C2)[C@H](O)[C@@H]1O.[H]O[H]>>*O[C@H]1[C@@H](O)[C@H](*)O[C@@H]1COP(=O)([O-])O[C@H]1[C@@H](O)[C@H](N2C=NC3=C2N=CN=C3N)O[C@@H]1COP(=O)([O-])[O-].NC(=O)C1=C[N+]([C@@H]2O[C@H](COP(=O)([O-])[O-])[C@@H](O)[C@H]2O)=CC=C1.[H+].[H+]
Status: approved, chemically balanced.
Gene Ontology function: GO:0110153 RNA NAD-cap (NMN-forming) hydrolase activity
Comment: Reaction catalyzed by Nudix family enzymes.

Enzymes curated in Swiss-Prot (109 proteins, 108 organisms):
- Escherichia coli (strain K12): nudC, NAD-capped RNA hydrolase NudC (P32664; physiological direction left-to-right; experimental; PMID:25533955, PMID:27428510, PMID:27561816)
- Homo sapiens (Human): NUDT16, U8 snoRNA-decapping enzyme (Q96DE0; physiological direction left-to-right; experimental; PMID:32432673); NUDT12, NAD-capped RNA hydrolase NUDT12 (Q9BQG2; physiological direction left-to-right; experimental; PMID:31101919, PMID:31875550)
- Mus musculus (Mouse): Nudt12, NAD-capped RNA hydrolase NUDT12 (Q9DCN1; physiological direction left-to-right; experimental; PMID:31101919, PMID:32432673)
- Actinobacillus succinogenes (strain ATCC 55618 / DSM 22257 / CCUG 43843 / 130Z): nudC, NAD-capped RNA hydrolase NudC (A6VQT1; physiological direction left-to-right; by sequence model)
- Arabidopsis thaliana (Mouse-ear cress): NUDT19, Nudix hydrolase 19, chloroplastic (Q94A82; physiological direction left-to-right; by similarity)
- Bos taurus (Bovine): NUDT12, NAD-capped RNA hydrolase NUDT12 (Q29RH3; physiological direction left-to-right; by similarity)
- Caenorhabditis elegans: ndx-9, NAD-capped RNA hydrolase ndx-9 (Q19427; physiological direction left-to-right; by similarity)
- Chromobacterium violaceum (strain ATCC 12472 / DSM 30191 / JCM 1249 / CCUG 213 / NBRC 12614 / NCIMB 9131 / NCTC 9757 / MK): nudC, NAD-capped RNA hydrolase NudC (Q7NTZ8; physiological direction left-to-right; by sequence model)
- Citrobacter koseri (strain ATCC BAA-895 / CDC 4225-83 / SGSC4696): nudC, NAD-capped RNA hydrolase NudC (A8AKS7; physiological direction left-to-right; by sequence model)
- Cronobacter sakazakii (strain ATCC BAA-894) (Enterobacter sakazakii): nudC, NAD-capped RNA hydrolase NudC (A7MJ81; physiological direction left-to-right; by sequence model)
- Deinococcus radiodurans (strain ATCC 13939 / DSM 20539 / JCM 16871 / CCUG 27074 / LMG 4051 / NBRC 15346 / NCIMB 9279 / VKM B-1422 / R1): nudC, NAD-capped RNA hydrolase NudC (Q9RV62; physiological direction left-to-right; by sequence model)
- Edwardsiella ictaluri (strain 93-146): nudC, NAD-capped RNA hydrolase NudC (C5BHE7; physiological direction left-to-right; by sequence model)
- Enterobacter sp. (strain 638): nudC, NAD-capped RNA hydrolase NudC (A4W5B9; physiological direction left-to-right; by sequence model)
- Erwinia tasmaniensis (strain DSM 17950 / CFBP 7177 / CIP 109463 / NCPPB 4357 / Et1/99): nudC, NAD-capped RNA hydrolase NudC (B2VG76; physiological direction left-to-right; by sequence model)
- Escherichia coli (strain 55989 / EAEC): nudC, NAD-capped RNA hydrolase NudC (B7LA85; physiological direction left-to-right; by sequence model)
- Escherichia coli (strain ATCC 8739 / DSM 1576 / NBRC 3972 / NCIMB 8545 / WDCM 00012 / Crooks): nudC, NAD-capped RNA hydrolase NudC (B1IUQ1; physiological direction left-to-right; by sequence model)
- Escherichia coli (strain K12 / DH10B): nudC, NAD-capped RNA hydrolase NudC (B1XBZ9; physiological direction left-to-right; by sequence model)
- Escherichia coli (strain K12 / MC4100 / BW2952): nudC, NAD-capped RNA hydrolase NudC (C5A0T7; physiological direction left-to-right; by sequence model)
- Escherichia coli (strain SE11): nudC, NAD-capped RNA hydrolase NudC (B6I5K7; physiological direction left-to-right; by sequence model)
- Escherichia coli (strain SMS-3-5 / SECEC): nudC, NAD-capped RNA hydrolase NudC (B1LNU8; physiological direction left-to-right; by sequence model)
- Escherichia coli (strain UTI89 / UPEC): nudC, NAD-capped RNA hydrolase NudC (Q1R5W2; physiological direction left-to-right; by sequence model)
- Escherichia coli O127:H6 (strain E2348/69 / EPEC): nudC, NAD-capped RNA hydrolase NudC (B7UPF1; physiological direction left-to-right; by sequence model)
- Escherichia coli O139:H28 (strain E24377A / ETEC): nudC, NAD-capped RNA hydrolase NudC (A7ZUL1; physiological direction left-to-right; by sequence model)
- Escherichia coli O157:H7: nudC, NAD-capped RNA hydrolase NudC (Q8X6X7; physiological direction left-to-right; by sequence model)
- Escherichia coli O157:H7 (strain EC4115 / EHEC): nudC, NAD-capped RNA hydrolase NudC (B5Z092; physiological direction left-to-right; by sequence model)
- Escherichia coli O17:K52:H18 (strain UMN026 / ExPEC): nudC, NAD-capped RNA hydrolase NudC (B7NFT7; physiological direction left-to-right; by sequence model)
- Escherichia coli O1:K1 / APEC: nudC, NAD-capped RNA hydrolase NudC (A1AIG7; physiological direction left-to-right; by sequence model)
- Escherichia coli O45:K1 (strain S88 / ExPEC): nudC, NAD-capped RNA hydrolase NudC (B7MIY2; physiological direction left-to-right; by sequence model)
- Escherichia coli O6:H1 (strain CFT073 / ATCC 700928 / UPEC): nudC, NAD-capped RNA hydrolase NudC (Q8FB75; physiological direction left-to-right; by sequence model)
- Escherichia coli O6:K15:H31 (strain 536 / UPEC): nudC, NAD-capped RNA hydrolase NudC (Q0TA69; physiological direction left-to-right; by sequence model)
- Escherichia coli O7:K1 (strain IAI39 / ExPEC): nudC, NAD-capped RNA hydrolase NudC (B7NRS9; physiological direction left-to-right; by sequence model)
- Escherichia coli O8 (strain IAI1): nudC, NAD-capped RNA hydrolase NudC (B7M7Q5; physiological direction left-to-right; by sequence model)
- Escherichia coli O81 (strain ED1a): nudC, NAD-capped RNA hydrolase NudC (B7N2J8; physiological direction left-to-right; by sequence model)
- Escherichia coli O9:H4 (strain HS): nudC, NAD-capped RNA hydrolase NudC (A8A796; physiological direction left-to-right; by sequence model)
- Escherichia fergusonii (strain ATCC 35469 / DSM 13698 / CCUG 18766 / IAM 14443 / JCM 21226 / LMG 7866 / NBRC 102419 / NCTC 12128 / CDC 0568-73): nudC, NAD-capped RNA hydrolase NudC (B7LUK6; physiological direction left-to-right; by sequence model)
- Haemophilus influenzae (strain 86-028NP): nudC, NAD-capped RNA hydrolase NudC (Q4QNB3; physiological direction left-to-right; by sequence model)
- Haemophilus influenzae (strain ATCC 51907 / DSM 11121 / KW20 / Rd): nudC, NAD-capped RNA hydrolase NudC (P44710; physiological direction left-to-right; by sequence model)
- Haemophilus influenzae (strain PittEE): nudC, NAD-capped RNA hydrolase NudC (A5UA57; physiological direction left-to-right; by sequence model)
- Haemophilus influenzae (strain PittGG): nudC, NAD-capped RNA hydrolase NudC (A5UGU3; physiological direction left-to-right; by sequence model)
- Klebsiella pneumoniae subsp. pneumoniae (strain ATCC 700721 / MGH 78578): nudC, NAD-capped RNA hydrolase NudC (A6TGQ3; physiological direction left-to-right; by sequence model)
- Klebsiella variicola (strain 342) (Klebsiella pneumoniae): nudC, NAD-capped RNA hydrolase NudC (B5XYE2; physiological direction left-to-right; by sequence model)
- Macaca fascicularis (Crab-eating macaque) (Cynomolgus monkey): NUDT12, NAD-capped RNA hydrolase NUDT12 (Q4R7L8; physiological direction left-to-right; by similarity)
- Mannheimia succiniciproducens (strain KCTC 0769BP / MBEL55E): nudC, NAD-capped RNA hydrolase NudC (Q65W71; physiological direction left-to-right; by sequence model)
- Mycobacterium bovis (strain ATCC BAA-935 / AF2122/97): nudC, NAD-capped RNA hydrolase NudC (Q7TX14; physiological direction left-to-right; by sequence model)
- Mycobacterium bovis (strain BCG / Pasteur 1173P2): nudC, NAD-capped RNA hydrolase NudC (A1KNJ7; physiological direction left-to-right; by sequence model)
- Mycobacterium bovis (strain BCG / Tokyo 172 / ATCC 35737 / TMC 1019): nudC, NAD-capped RNA hydrolase NudC (C1AGW8; physiological direction left-to-right; by sequence model)
- Mycobacterium tuberculosis (strain ATCC 25177 / H37Ra): nudC, NAD-capped RNA hydrolase NudC (A5U7L9; physiological direction left-to-right; by sequence model)
- Mycobacterium tuberculosis (strain ATCC 25618 / H37Rv): nudC, NAD-capped RNA hydrolase NudC (P9WIX5; physiological direction left-to-right; by sequence model)
- Mycobacterium tuberculosis (strain CDC 1551 / Oshkosh): nudC, NAD-capped RNA hydrolase NudC (P9WIX4; physiological direction left-to-right; by sequence model)
- Pasteurella multocida (strain Pm70): nudC, NAD-capped RNA hydrolase NudC (P57965; physiological direction left-to-right; by sequence model)
- Pectobacterium atrosepticum (strain SCRI 1043 / ATCC BAA-672) (Erwinia carotovora subsp. atroseptica): nudC, NAD-capped RNA hydrolase NudC (Q6DAL8; physiological direction left-to-right; by sequence model)
- Pectobacterium carotovorum subsp. carotovorum (strain PC1): nudC, NAD-capped RNA hydrolase NudC (C6DHS8; physiological direction left-to-right; by sequence model)
- Photobacterium profundum (strain SS9): nudC, NAD-capped RNA hydrolase NudC (Q6LLW5; physiological direction left-to-right; by sequence model)
- Photorhabdus laumondii subsp. laumondii (strain DSM 15139 / CIP 105565 / TT01) (Photorhabdus luminescens subsp. laumondii): nudC, NAD-capped RNA hydrolase NudC (Q7N961; physiological direction left-to-right; by sequence model)
- Pongo abelii (Sumatran orangutan) (Pongo pygmaeus abelii): NUDT12, NAD-capped RNA hydrolase NUDT12 (Q5RD76; physiological direction left-to-right; by similarity)
- Pseudomonas aeruginosa (strain ATCC 15692 / DSM 22644 / CIP 104116 / JCM 14847 / LMG 12228 / 1C / PRS 101 / PAO1): nudC, NAD-capped RNA hydrolase NudC (O86062; physiological direction left-to-right; by sequence model)
- Pseudomonas aeruginosa (strain LESB58): nudC, NAD-capped RNA hydrolase NudC (B7VB54; physiological direction left-to-right; by sequence model)
- Pseudomonas aeruginosa (strain UCBPP-PA14): nudC, NAD-capped RNA hydrolase NudC (Q02KW6; physiological direction left-to-right; by sequence model)
- Pseudomonas entomophila (strain DSM 28517 / CCUG 61470 / CECT 7985 / L48): nudC, NAD-capped RNA hydrolase NudC (Q1IBF8; physiological direction left-to-right; by sequence model)
- Pseudomonas fluorescens (strain ATCC BAA-477 / NRRL B-23932 / Pf-5): nudC, NAD-capped RNA hydrolase NudC (Q4KBL2; physiological direction left-to-right; by sequence model)
- Pseudomonas fluorescens (strain Pf0-1): nudC, NAD-capped RNA hydrolase NudC (Q3KC83; physiological direction left-to-right; by sequence model)
- Pseudomonas paraeruginosa (strain DSM 24068 / PA7) (Pseudomonas aeruginosa (strain PA7)): nudC, NAD-capped RNA hydrolase NudC (A6V6Z8; physiological direction left-to-right; by sequence model)
- Pseudomonas putida (strain ATCC 47054 / DSM 6125 / CFBP 8728 / NCIMB 11950 / KT2440): nudC, NAD-capped RNA hydrolase NudC (Q88FQ8; physiological direction left-to-right; by sequence model)
- Pseudomonas putida (strain ATCC 700007 / DSM 6899 / JCM 31910 / BCRC 17059 / LMG 24140 / F1): nudC, NAD-capped RNA hydrolase NudC (A5W1F2; physiological direction left-to-right; by sequence model)
- Pseudomonas putida (strain GB-1): nudC, NAD-capped RNA hydrolase NudC (B0KMR5; physiological direction left-to-right; by sequence model)
- Pseudomonas putida (strain W619): nudC, NAD-capped RNA hydrolase NudC (B1J6H6; physiological direction left-to-right; by sequence model)
- Pseudomonas savastanoi pv. phaseolicola (strain 1448A / Race 6) (Pseudomonas syringae pv. phaseolicola (strain 1448A / Race 6)): nudC, NAD-capped RNA hydrolase NudC (Q48IH8; physiological direction left-to-right; by sequence model)
- Pseudomonas syringae pv. syringae (strain B728a): nudC, NAD-capped RNA hydrolase NudC (Q4ZTN0; physiological direction left-to-right; by sequence model)
- Pseudomonas syringae pv. tomato (strain ATCC BAA-871 / DC3000): nudC, NAD-capped RNA hydrolase NudC (Q882A9; physiological direction left-to-right; by sequence model)
- Saccharomyces cerevisiae (strain ATCC 204508 / S288c) (Baker's yeast): NPY1, NAD-capped RNA hydrolase NPY1 (P53164; physiological direction left-to-right; by similarity)
- Salmonella agona (strain SL483): nudC, NAD-capped RNA hydrolase NudC (B5F1H9; physiological direction left-to-right; by sequence model)
- Salmonella choleraesuis (strain SC-B67): nudC, NAD-capped RNA hydrolase NudC (Q57H59; physiological direction left-to-right; by sequence model)
- Salmonella dublin (strain CT_02021853): nudC, NAD-capped RNA hydrolase NudC (B5FQL1; physiological direction left-to-right; by sequence model)
- Salmonella enteritidis PT4 (strain P125109): nudC, NAD-capped RNA hydrolase NudC (B5QYF1; physiological direction left-to-right; by sequence model)
- Salmonella gallinarum (strain 287/91 / NCTC 13346): nudC, NAD-capped RNA hydrolase NudC (B5RFI8; physiological direction left-to-right; by sequence model)
- Salmonella heidelberg (strain SL476): nudC, NAD-capped RNA hydrolase NudC (B4TCT5; physiological direction left-to-right; by sequence model)
- Salmonella newport (strain SL254): nudC, NAD-capped RNA hydrolase NudC (B4T0Z8; physiological direction left-to-right; by sequence model)
- Salmonella paratyphi A (strain AKU_12601): nudC, NAD-capped RNA hydrolase NudC (B5BJR5; physiological direction left-to-right; by sequence model)
- Salmonella paratyphi A (strain ATCC 9150 / SARB42): nudC, NAD-capped RNA hydrolase NudC (Q5PKA4; physiological direction left-to-right; by sequence model)
- Salmonella paratyphi B (strain ATCC BAA-1250 / SPB7): nudC, NAD-capped RNA hydrolase NudC (A9N0K8; physiological direction left-to-right; by sequence model)
- Salmonella paratyphi C (strain RKS4594): nudC, NAD-capped RNA hydrolase NudC (C0Q2S8; physiological direction left-to-right; by sequence model)
- Salmonella schwarzengrund (strain CVM19633): nudC, NAD-capped RNA hydrolase NudC (B4TQK6; physiological direction left-to-right; by sequence model)
- Salmonella typhi: nudC, NAD-capped RNA hydrolase NudC (Q8Z328; physiological direction left-to-right; by sequence model)
- Salmonella typhimurium (strain LT2 / SGSC1412 / ATCC 700720): nudC, NAD-capped RNA hydrolase NudC (Q9L9I5; physiological direction left-to-right; by sequence model)
- Schizosaccharomyces pombe (strain 972 / ATCC 24843) (Fission yeast): SPBC1778.03c, NAD-capped RNA hydrolase (Q9Y7J0; physiological direction left-to-right; by similarity)
- Shigella boydii serotype 18 (strain CDC 3083-94 / BS512): nudC, NAD-capped RNA hydrolase NudC (B2TWI3; physiological direction left-to-right; by sequence model)
- Shigella boydii serotype 4 (strain Sb227): nudC, NAD-capped RNA hydrolase NudC (Q31U01; physiological direction left-to-right; by sequence model)
- Shigella dysenteriae serotype 1 (strain Sd197): nudC, NAD-capped RNA hydrolase NudC (Q32AG9; physiological direction left-to-right; by sequence model)
- Shigella flexneri: nudC, NAD-capped RNA hydrolase NudC (Q83IS3; physiological direction left-to-right; by sequence model)
- Shigella flexneri serotype 5b (strain 8401): nudC, NAD-capped RNA hydrolase NudC (Q0SY04; physiological direction left-to-right; by sequence model)
- Shigella sonnei (strain Ss046): nudC, NAD-capped RNA hydrolase NudC (Q3YUY8; physiological direction left-to-right; by sequence model)
- Stutzerimonas stutzeri (strain A1501) (Pseudomonas stutzeri): nudC, NAD-capped RNA hydrolase NudC (A4VLQ5; physiological direction left-to-right; by sequence model)
- Vibrio atlanticus (strain LGP32) (Vibrio splendidus (strain Mel32)): nudC, NAD-capped RNA hydrolase NudC (B7VM66; physiological direction left-to-right; by sequence model)
- Vibrio cholerae serotype O1 (strain ATCC 39315 / El Tor Inaba N16961): nudC, NAD-capped RNA hydrolase NudC (Q9KV27; physiological direction left-to-right; by sequence model)
- Vibrio cholerae serotype O1 (strain ATCC 39541 / Classical Ogawa 395 / O395): nudC, NAD-capped RNA hydrolase NudC (A5F3M9; physiological direction left-to-right; by sequence model)
- Vibrio cholerae serotype O1 (strain M66-2): nudC, NAD-capped RNA hydrolase NudC (C3LR63; physiological direction left-to-right; by sequence model)
- Vibrio parahaemolyticus serotype O3:K6 (strain RIMD 2210633): nudC, NAD-capped RNA hydrolase NudC (Q87KQ7; physiological direction left-to-right; by sequence model)
- Vibrio vulnificus (strain CMCP6): nudC, NAD-capped RNA hydrolase NudC (Q8DD17; physiological direction left-to-right; by sequence model)
- Yersinia enterocolitica serotype O:8 / biotype 1B (strain NCTC 13174 / 8081): nudC, NAD-capped RNA hydrolase NudC (A1JIJ0; physiological direction left-to-right; by sequence model)
- Yersinia pestis: nudC, NAD-capped RNA hydrolase NudC (Q8ZAQ5; physiological direction left-to-right; by sequence model)
- Yersinia pestis (strain Pestoides F): nudC, NAD-capped RNA hydrolase NudC (A4TS22; physiological direction left-to-right; by sequence model)
- Yersinia pestis bv. Antiqua (strain Angola): nudC, NAD-capped RNA hydrolase NudC (A9R8D3; physiological direction left-to-right; by sequence model)
- Yersinia pestis bv. Antiqua (strain Antiqua): nudC, NAD-capped RNA hydrolase NudC (Q1C1V1; physiological direction left-to-right; by sequence model)
- Yersinia pestis bv. Antiqua (strain Nepal516): nudC, NAD-capped RNA hydrolase NudC (Q1CN68; physiological direction left-to-right; by sequence model)
- Yersinia pseudotuberculosis serotype I (strain IP32953): nudC, NAD-capped RNA hydrolase NudC (Q66FP3; physiological direction left-to-right; by sequence model)
- Yersinia pseudotuberculosis serotype IB (strain PB1/+): nudC, NAD-capped RNA hydrolase NudC (B2K122; physiological direction left-to-right; by sequence model)
- Yersinia pseudotuberculosis serotype O:1b (strain IP 31758): nudC, NAD-capped RNA hydrolase NudC (A7FNH4; physiological direction left-to-right; by sequence model)
- Yersinia pseudotuberculosis serotype O:3 (strain YPIII): nudC, NAD-capped RNA hydrolase NudC (B1JJK8; physiological direction left-to-right; by sequence model)

Literature: PMID:29544676, PMID:25533955, PMID:31101919
